Category: U2 small nuclear ribonucleoprotein
Organism: Homo sapiens
Source: HGNC, mainclass

Members (5):
1. SF3A1, SF3A2, SF3A3, SNRPA1, SNRPB2